Reaction: (1H-pyrrole-2-carbonyl)-[peptidyl-carrier protein] (MNXM1090835) + 2 FADH2 (MNXM1105762) + 2 O2 (MNXM735438) + 2 chloride (MNXM735978) = (4,5-dichloro-1H-pyrrole-2-carbonyl)-[peptidyl-carrier protein] (MNXM1090907) + 2 FAD (MNXM1364149) + 4 H2O (WATER)
Not balanced or not checked.

The same reaction in each source database:
- Rhea: (1H-pyrrole-2-carbonyl)-[peptidyl-carrier protein] + 2 FADH2 + 2 chloride + 2 O2 = (4,5-dichloro-1H-pyrrole-2-carbonyl)-[peptidyl-carrier protein] + 2 FAD + 4 H2O

Names: 1H-pyrrole-2-carbonyl-[peptidyl-carrier protein] chlorinase
EC numbers: 1.14.19.56 (1H-pyrrole-2-carbonyl-[peptidyl-carrier protein] chlorinase)
Source identifiers: Rhea 56380
MetaNetX MNXR170705
